Dietary Patterns and Associated Microbiome Changes that Promote Oncogenesis
Dietary Patterns and Associated Microbiome Changes that Promote Oncogenesis. Shakhzada Ibragimova, et al. Front Cell Dev Biol. 2021;9:725821. PMC8633417, F2

Effect of Western diet on the gut microbiome and local pro-carcinogenic pathways. Adherence to Western diet results in the high abundance of Fusobacterium nucleatum, Enterotoxigenic Bacteroides fragilis (ETBF), pks+Escherichia coli and Peptostreptococcus anaerobius. Overpopulation of these bacteria in the gut microbiome leads to the increased cell proliferation, elevated grade of inflammation and accumulation of DNA damage, eventually resulting in an environment favorable to initiation or progression of colorectal cancer. (A) F. nucleatum secretes FadA toxin, which binds the E-cadherin complex on the wall of intestinal epithelial cells. Upon interaction with FadA, E-cadherin undergoes phosphorylation, which lead to cleavage and subsequent translocation of the β-Catenin component of the complex to the nucleus. β-Catenin binds with TCF/LEF transcription complex, triggering the expression of CCND1 and MYC, that govern cell proliferation. (B) LPS is a polysaccharide on the cell wall of F. nucleatum, that binds the TLR4 receptor which are expressed on the intestinal epithelial cell membrane. LPS-TLR4 complex activates MYD88 adaptor that results in inhibition of a Ras GTPase—RASA1. The inhibition of RASA1 leads to unwanted cell proliferation. LPS-TLR4-MYD88 complex also induces the production of microRNA miR 21, that in turn activates NF-κB transcription factor and leads to the production of pro-inflammatory agents including KRT-7AS long non-coding RNA. (C) Upon binding of microbial protein Fap2 with cell membrane receptor, surface expressed polysaccharide Gal-Gal-NAc modulates the activation of NF-κB transcription factor that leads to the increase in intestinal inflammation through the production of TNF-α, IL-6, and IL-8. Increased intestinal permeability also, known as “Leaky gut” phenomena, allows the bi-directional passage of bacteria and their metabolites, as well as immune inflammatory agents. Through the leaky gut, Fap2 is able to reach lamina propria and diminish the activity of Natural killer (NK) cells and T cells. (D) F. nucleatum interacts with intestinal epithelial cells to stimulate the production of long non-coding RNA (lncRNA) ENO1-IT1 via SP1 transcription factor. Production of ENO1-IT1 increases concurrently the expression of ENO1. This cascade of reactions leads to the increased level of carcinogenesis and inflammation. (E) ETBF produces BFT toxin, that interacts with epithelial cells to trigger intestinal inflammation via activation of STAT3 signaling pathway. BFT activates RAS/MAPK pathways to further initiate AP1 and start the production of IL-8 resulting in intestinal inflammation. BFT stimulates the translocation of β-Catenin to the nucleus initiating expression of C-Myc and production of reactive oxygen species (ROS), leading to DNA damage. (F) BFT also induce the production of spermine oxidase (SMO) and SMO-dependent ROS production, resulting in DNA damage. (G) Colibactin is secreted by of pks+E. coli. Interaction of colibactin with epithelial cells results in accumulation of DNA adducts and further DNA damage. (H) P. anaerobius surface protein PCWBR2 binds to α2/β1 integrin on the epithelial cells to initiate cell proliferation via activation of PI3K/Akt signaling pathway and NF-κB transcription factor. This interaction also leads to expansion of neutrophils, macrophages and myeloid derived suppressor cells driving chronic inflammation and tumor progression.

Text mining of the figure suggests these Homo sapiens genes: MYC, CDH1, TLR4, MYD88, RASA1, TNF, CTNNB1, SMO
